A compound

## Properties
* Formula: C33H44O4
* Exact mass: 504.3240
* Mol weight: 504.70

## Classification
* Phytochemical compounds > Phenylpropanoids > Lignans > Neolignans

This compound is Eudesobovatol A.
KEGG compound C10562

## Cross-references
* CAS: 125196-77-2
* PubChem: 12745
* ChEBI: 4915
* KNApSAcK: C00002602
* J-GLOBAL: J1.520.899F
